BCL2L2 (BCL2-like 2)
Signalling relations curated in SPIKE. Organism: Homo sapiens.

Member of: BCL2-fam (family)
Upstream: MIR122 inhibits (-) BCL2L2. Luciferase activity assay [Lin 2008, PMID 18692484]
Upstream: BID inhibits (-) BCL2L2 by physical interaction [Chen 2005, PMID 15694340]
Upstream: BAD inhibits (-) BCL2L2 by physical interaction [Holmgreen 1999, PMID 10381646]
Upstream: BBC3 inhibits (-) BCL2L2 by physical interaction [Chen 2005, PMID 15694340]
Upstream: BCL2L11 inhibits (-) BCL2L2 by physical interaction [O'Connor 1998, PMID 9430630] [Hsu 1998, PMID 9731710]
Upstream: BMF inhibits (-) BCL2L2 by physical interaction [Puthalakath 2001, PMID 11546872]
Downstream: BCL2L2 inhibits (-) BIK by physical interaction [Holmgreen 1999, PMID 10381646]
Downstream: BCL2L2 inhibits (-) BAK1 by physical interaction [Holmgreen 1999, PMID 10381646] [Zhai 2008, PMID 18178565] [Willis 2005, PMID 15901672]
Downstream: BCL2L2 inhibits (-) BAX by physical interaction [Zhai 2008, PMID 18178565]
Interacts with: BAD (Y2H) [PMID 15694340, 17145710]; HRK (Y2H) [PMID 17145710]; BID (Y2H) [PMID 17145710]; BIK (Y2H) [PMID 15694340, 17145710]; PMAIP1 (Y2H) [PMID 15694340, 17145710]; BBC3 (Y2H) [PMID 15694340, 17145710]; BMF (Y2H) [PMID 11546872]; BCL2L11 (Y2H) [PMID 15694340, 17145710]